UDP-2-acetamido-3-amino-2,3-dideoxy-alpha-D-glucopyranose:2-oxoglutarate aminotransferase
KEGG reaction R12936

## Equation
UDP-2-acetamido-3-amino-2,3-dideoxy-alpha-D-glucopyranose + 2-Oxoglutarate <=> UDP-2-acetamido-3-dehydro-2-deoxy-alpha-D-glucopyranose + L-Glutamate

## Compounds
L-Glutamate (C00025, C5H9NO4)
2-Oxoglutarate (C00026, C5H6O5)
UDP-2-acetamido-3-dehydro-2-deoxy-alpha-D-glucopyranose (C20849, C17H25N3O17P2)
UDP-2-acetamido-3-amino-2,3-dideoxy-alpha-D-glucopyranose (C22427, C17H28N4O16P2)

## Enzymes
UDP-N-acetyl-3-dehydro-alpha-D-glucosamine 3-aminotranferase (EC 2.6.1.122)

## Cross-references
RHEA: 69471
